Reaction: L-proline (MNXM114) [side 1] + L-threonine (MNXM142) [side 2] + Na(+) (MNXM27) [side 1] = L-proline (MNXM114) [side 2] + L-threonine (MNXM142) [side 1] + Na(+) (MNXM27) [side 2]
Mass and charge balanced. Transport between compartments.
Compounds:
- L-proline (MNXM114; chebi:60039), C5H9NO2, charge 0, SMILES O=C([O-])[C@@H]1CCC[NH2+]1
- L-threonine (MNXM142; chebi:57926), C4H9NO3, charge 0, SMILES C[C@@H](O)[C@H]([NH3+])C(=O)[O-]
- Na(+) (MNXM27; chebi:29101), Na, charge 1, SMILES [Na+]

The same reaction in each source database:
- BiGG: Sodium [cytosol] + L-Proline [cytosol] + L-Threonine [extracellular] = L-Threonine [cytosol] + Sodium [extracellular] + L-Proline [extracellular]
- VMH: Sodium [extracellular] + L-threonine [cytosol] + L-proline [extracellular] => Sodium [cytosol] + L-threonine [extracellular] + L-proline [cytosol]

Names: Y+LAT2 Utilized transport

Source identifiers: BiGG r1834, VMH r1834
MetaNetX MNXR105756
